# SMN complex
Type: complex
Organism: Homo sapiens
Identifier: SIGNOR-C158
Members: GEMIN2, GEMIN4, SMN1, GEMIN5, GEMIN6, GEMIN7, DDX20

Curated causal relations that act on it:
1. PKA (protein family: PRKACA, PRKACG, PRKACB) stabilizes SMN complex (complex) by phosphorylation.
  Evidence (PMID 19103745; Homo sapiens, HEK-293 cell): PKA increases SMN complex formation and SMN stability.
2. DDX20 (Probable ATP-dependent RNA helicase DDX20) is a component of SMN complex (complex).
  Evidence (PMID 12065586): SMN is part of a large macromolecular complex that also contains Gemin2, Gemin3, Gemin4, Gemin5, and Gemin6. The SMN complex functions in the assembly of spliceosomal small nuclear ribonucleoproteins and probably other ribonucleoprotein particles. We have identified a novel protein component of the SMN complex termed Gemin7 using native purified SMN complexes and peptide sequencing by mass spectrometry.
3. GEMIN2 (Gem-associated protein 2) is a component of SMN complex (complex).
  Evidence (PMID 12065586): SMN is part of a large macromolecular complex that also contains Gemin2, Gemin3, Gemin4, Gemin5, and Gemin6. The SMN complex functions in the assembly of spliceosomal small nuclear ribonucleoproteins and probably other ribonucleoprotein particles. We have identified a novel protein component of the SMN complex termed Gemin7 using native purified SMN complexes and peptide sequencing by mass spectrometry.
4. GEMIN4 (Gem-associated protein 4) is a component of SMN complex (complex).
  Evidence (PMID 12065586): SMN is part of a large macromolecular complex that also contains Gemin2, Gemin3, Gemin4, Gemin5, and Gemin6. The SMN complex functions in the assembly of spliceosomal small nuclear ribonucleoproteins and probably other ribonucleoprotein particles. We have identified a novel protein component of the SMN complex termed Gemin7 using native purified SMN complexes and peptide sequencing by mass spectrometry.
5. GEMIN5 (Gem-associated protein 5) is a component of SMN complex (complex).
  Evidence (PMID 12065586): SMN is part of a large macromolecular complex that also contains Gemin2, Gemin3, Gemin4, Gemin5, and Gemin6. The SMN complex functions in the assembly of spliceosomal small nuclear ribonucleoproteins and probably other ribonucleoprotein particles. We have identified a novel protein component of the SMN complex termed Gemin7 using native purified SMN complexes and peptide sequencing by mass spectrometry.
6. GEMIN6 (Gem-associated protein 6) is a component of SMN complex (complex).
  Evidence (PMID 12065586): SMN is part of a large macromolecular complex that also contains Gemin2, Gemin3, Gemin4, Gemin5, and Gemin6. The SMN complex functions in the assembly of spliceosomal small nuclear ribonucleoproteins and probably other ribonucleoprotein particles. We have identified a novel protein component of the SMN complex termed Gemin7 using native purified SMN complexes and peptide sequencing by mass spectrometry.
7. GEMIN7 (Gem-associated protein 7) is a component of SMN complex (complex).
  Evidence (PMID 12065586): SMN is part of a large macromolecular complex that also contains Gemin2, Gemin3, Gemin4, Gemin5, and Gemin6. The SMN complex functions in the assembly of spliceosomal small nuclear ribonucleoproteins and probably other ribonucleoprotein particles. We have identified a novel protein component of the SMN complex termed Gemin7 using native purified SMN complexes and peptide sequencing by mass spectrometry.
8. SMN1 (Survival motor neuron protein) is a component of SMN complex (complex).
  Evidence (PMID 12065586): SMN is part of a large macromolecular complex that also contains Gemin2, Gemin3, Gemin4, Gemin5, and Gemin6. The SMN complex functions in the assembly of spliceosomal small nuclear ribonucleoproteins and probably other ribonucleoprotein particles. We have identified a novel protein component of the SMN complex termed Gemin7 using native purified SMN complexes and peptide sequencing by mass spectrometry.